Oliveira2022 - GSM Model of the Xylella fastidiosa’s_iMS508 (BioModels MODEL2205020002): Fatty acid elongation
Organism: Xylella fastidiosa
7 reactions and 1 gene.

1. (S)-3-Hydroxyoctanoyl-CoA<=>trans-Oct-2-enoyl-CoA+H2O, EC 4.2.1.17, 4.2.1.74
   (S)-3-Hydroxyoctanoyl-CoA <=> trans-Oct-2-enoyl-CoA + H2O  (cytoplasmic)
   Genes: B9J09_RS09120

2. (S)-3-Hydroxyhexadecanoyl-CoA<=>trans-Hexadec-2-enoyl-CoA+H2O, EC 4.2.1.17, 4.2.1.74
   (S)-3-Hydroxyhexadecanoyl-CoA <=> trans-Hexadec-2-enoyl-CoA + H2O  (cytoplasmic)
   Genes: B9J09_RS09120

3. (S)-Hydroxydecanoyl-CoA<=>trans-Dec-2-enoyl-CoA+H2O, EC 4.2.1.17, 4.2.1.74
   (S)-Hydroxydecanoyl-CoA <=> trans-Dec-2-enoyl-CoA + H2O  (cytoplasmic)
   Genes: B9J09_RS09120

4. (S)-3-Hydroxytetradecanoyl-CoA<=>trans-Tetradec-2-enoyl-CoA+H2O, EC 4.2.1.17, 4.2.1.74
   (S)-3-Hydroxytetradecanoyl-CoA <=> trans-Tetradec-2-enoyl-CoA + H2O  (cytoplasmic)
   Genes: B9J09_RS09120

5. (S)-Hydroxyhexanoyl-CoA<=>trans-Hex-2-enoyl-CoA+H2O, EC 4.2.1.17, 4.2.1.74
   (S)-Hydroxyhexanoyl-CoA <=> trans-Hex-2-enoyl-CoA + H2O  (cytoplasmic)
   Genes: B9J09_RS09120

6. (S)-3-Hydroxydodecanoyl-CoA<=>2-trans-Dodecenoyl-CoA+H2O, EC 4.2.1.17, 4.2.1.74
   (S)-3-Hydroxydodecanoyl-CoA <=> H2O + 2-trans-Dodecenoyl-CoA  (cytoplasmic)
   Genes: B9J09_RS09120

7. (3S)-3-Hydroxyacyl-CoA<=>trans-2,3-Dehydroacyl-CoA+H2O, EC 4.2.1.17, 4.2.1.74
   (3S)-3-Hydroxyacyl-CoA <=> H2O + trans-2,3-Dehydroacyl-CoA  (cytoplasmic)
   Genes: B9J09_RS09120